Gut Microbiota in Epigenetic Regulation of Colorectal Cancer
Role of Gut Microbiota in Epigenetic Regulation of Colorectal Cancer. Yinghui Zhao, et al. Biochim Biophys Acta Rev Cancer. ;1875(1):188490-188490. PMC7856101, F2

Mechanistic links involved in the gut microbiota promoting carcinogenesis of CRC. Interactions between the gut microbiota and host contribute to the alterations at the molecular level, such as the biosynthesis of toxins interfering with the regulation of cell proliferation and apoptosis by Wnt/β-Catenin and NF-κB/STAT3 signaling pathway, or damaging DNA by producing SPO, or regulating autophagy, that ultimately lead to the onset and progression of CRC. BFT, B. fragilis toxin; FadA, F. nucleatum adhesin A; MMP, matrix metalloproteinases; SPO, spermine oxidase; ROS, reactive oxygen species; TLR4, toll-like receptors 4; NF-κB, nuclear factor kappa B; STAT3, signal transducer and activator of transcription 3.

Candidate Homo sapiens genes, from OCR of the figure and alias matching: CDH1, CTNNB1, TLR4, STAT3
